MNXR120073: Knallgas reaction

Reaction: 2 H2 + O2 = 2 H2O
Mass and charge balanced.
EC numbers: 1.12.98

The same reaction in each source database:
- MetaCyc RXN-16420 (Knallgas reaction): 2 H2 + dioxygen => 2 H2O
- ModelSEED rxn41965: O2 + 2 H2 = 2 H2O
